EC 1.14.13.67: quinine 3-monooxygenase (BRENDA)
Synonyms: CYP2C19, CYP3A, CYP3A4, CYPIIIA4, cytochrome P450 isoform, NF-25, Nifedipine oxidase, P450-PCN1, quinine 3-hydroxylase, Quinine 3-monooxygenase